Organism: Homo sapiens
Source: HPMR, subclass

Members (13):
- ITGA11, ITGA2B, ITGAE, ITGAL, ITGB1BP1, ITGB2, ITGB3, ITGB4, ITGB5, ITGB6, ITGB7, ITGB8, ITGBL1

Category: ITB-4